normetazocine
Rattus norvegicus, Comparative Toxicogenomics Database, MeSH C014716

Normetazocine results in decreased activity of protein:
- Ache (PMID 8961166)
